A compound

[Properties]
- Formula: C2H3FO
- Exact mass: 62.0168
- Mol weight: 62.04

[Reactions]
- this compound + NAD+ + H2O <=> Fluoroacetate + NADH + H+ (R07156, EC 1.2.1.69)
- L-Threonine + this compound <=> Acetaldehyde + 4-Fluoro-L-threonine (R07247, EC 2.2.1.8)

The compound described above: Fluoroacetaldehyde
KEGG compound C15488

[Cross-references]
- CAS: 1544-46-3
- PubChem: 17396482
- NIKKAJI: J54.040D
